Pathway figure: Life cycle and enigmatic egress of coronaviruses
Paper: The life cycle and enigmatic egress of coronaviruses. Kristian Prydz, et al. Mol Microbiol. 2022 Jun;117(6):1308-1316. PMC9321882, F1
Text mining of the figure suggests these Homo sapiens genes: TRA-TGC7-1, CISH, RTN1, ZFYVE9, RTN4, SPECC1, RAB1A, RNASE4

Caption: A cartoon illustrating early and late stages of the CoV life cycle. Upper panel: Following attachment to specific receptor(s)—such as ACE2—CoV enters cells either by fusing directly with the cell surface, or following its uptake into endosomes, where the viral envelope fuses with the endosomal membrane. In both cases, the viral nucleocapsid enters the cytoplasm and undergoes uncoating, resulting in the release of the viral RNA genome. The positive‐sense RNA associates with host cell ribosomes directing the synthesis of non‐structural proteins (nsps), which provide subunits of the viral RNA replicase or act in the biogenesis of an ER‐derived convoluted membrane compartment, which includes double‐membrane vesicles (DMVs)—the sites for viral RNA replication and transcription. Lower panel: Sub‐genomic mRNAs produced in the DMVs function in the synthesis of the viral structural proteins—the cytoplasmic nucleocapsid (N) protein and three membrane proteins (E, M, and S)—in free‐ or ER membrane‐bound ribosomes, respectively. Vesicle‐mediated transport and accumulation of the membrane proteins at the IC membranes sets, the stage for virus assembly by budding into the IC lumen. Three alternative pathways for CoV delivery from the IC to the extracellular space are depicted: Route 1) the progeny viruses highjack the constitutive secretory pathway as they segregate into the dilated rims of Golgi cisternae and pass across the Golgi stacks (cis‐to‐trans) based on cisternal progression. At trans‐Golgi, the viruses are sorted into post‐Golgi carriers which move to the PM and undergo exocytosis. Route 2) this pathway bypassing the Golgi stacks is based on a direct connection between the IC elements and REs, defined by Rab1 and Rab11, respectively. Prior to Golgi fragmentation, these compartments reside at the non‐compact zones of the Golgi ribbon, connecting the different Golgi stacks. In this case, the endocytic recycling system provides the carriers for the final delivery of the virus for exocytosis. Route 3) the progeny viruses are released from cells via lysosomal exocytosis. They may reach the lysosomes via trans‐Golgi; for example, following route 1, or employ a direct IC‐to‐lysosome pathway, which remains to be identified. for simplicity, only one CoV particle in the lumen of the carriers is shown, although many of them contain numerous viruses
